Pathway: Carbohydrate degradation
Organism: Clostridium botulinum (strain Loch Maree / Type A3)

Class: Carbohydrate degradation

Member: 5-deoxyribose 1-phosphate isomerase, gene drdI (CLK_0708), UniProt B1KZY3, EC 5.3.1.-
  5-deoxy-alpha-D-ribose 1-phosphate => 5-deoxy-D-ribulose 1-phosphate [RHEA:61296]
  Function: Catalyzes the isomerization of 5-deoxy-alpha-D-ribose 1-phosphate to 5-deoxy-D-ribulose 1-phosphate, as part of a 5-deoxyribose salvage pathway that recycles this toxic radical SAM enzyme by-product to mainstream metabolites.
  Evidence for the pathway: by sequence model
